Curated lipid reactions of one Homo sapiens enzyme (SwissLipids):

- H2O + all-trans-retinyl ester => 11-cis-retinol + H+ + Fatty acids [RHEA:31772]
- all-trans-retinyl palmitate + H2O => hexadecanoate + H+ + 11-cis-retinol [RHEA:31776]

This is RPE65 (Retinoid isomerohydrolase, Q16518), Homo sapiens.